SB 3CT compound
organism not stated, Comparative Toxicogenomics Database, MeSH C429533

SB 3CT compound results in decreased activity of protein:
- MMP2 (PMID 22321834)
